Kinase: Grk3 (G protein-coupled receptor kinase 3)
Species: Mus musculus
Database: PhosphoSitePlus kinase-substrate dataset
Notation: residue and position, then seven residues on each side, with modifiable residues in lower case

Substrates (4):
- Cxcr4 (C-X-C motif chemokine receptor 4): S354 VsTESEsssFHSs__ (in vivo, human kinase); S353 sVsTESEsssFHSs_ (in vivo, human kinase)
- Oprk1 (opioid receptor, kappa 1): T357 MRMERQstNRVRNtV (in vivo); S356 KMRMERQstNRVRNt (in vivo); S369 NtVQDPAsMRDVGGM (in vivo and in vitro, human kinase)
- Smo (smoothened, frizzled class receptor): T597 ELSFsMHtVsHDGPV (in vivo); S642 AILPQDVsVtPVAtP (in vivo); S599 SFsMHtVsHDGPVAG (in vivo); S560 WCRLTGHsDDEPKRI (in vivo); S594 PGQELSFsMHtVsHD (in vivo); T644 LPQDVsVtPVAtPVP (in vivo); T648 VsVtPVAtPVPPEEQ (in vivo)
- Oprm1 (opioid receptor, mu 1): T376 NtREHPstANtVDRT (in vivo); T370 sARIRQNtREHPstA (in vivo); S375 QNtREHPstANtVDR (in vivo); T379 EHPstANtVDRTNHQ (in vivo); T376 NtREHPstANtVDRT (in vivo, human kinase); T370 sARIRQNtREHPstA (in vivo, human kinase); S375 QNtREHPstANtVDR (in vivo, human kinase); T379 EHPstANtVDRTNHQ (in vivo, human kinase)
